# Fut2 (Galactoside alpha-(1,2)-fucosyltransferase 2, Q10984), Rattus norvegicus

Lipid metabolism enzyme curated in SwissLipids (SLP:000000796). Curated reactions: 2.

1. GDP-beta-L-fucose + beta-D-Galp-(1->3)-beta-D-GalpNAc-(1->3)-alpha-D-Galp-(1->4)-beta-D-Galp-(1->4)-beta-D-Glcp-(11')-Cer => H+ + GDP + alpha-L-fucosyl-(1->2)-beta-D-galactosyl-(1->3)-N-acetyl-beta-D-galactosaminyl-(1->3)-alpha-D-galactosyl-(1->4)-beta-D-galactosyl-(1->4)-beta-D-glucosyl-(11')-N-acylsphing-4-enine (RHEA:42045)
2. Ganglioside GM1 (d18:1) + GDP-beta-L-fucose => H+ + GDP + Fucosyl-ganglioside GM1(d18:1) (RHEA:42041)